Data on one enzyme class from the literature (BRENDA) (part 1 of 2)

Natural substrates and products:
- N,N,N-trimethylamine + NADPH + H+ + O2 -> N,N,N-trimethylamine N-oxide + NADP+ + H2O; Homo sapiens [Catucci 2012, Dolphin 1997, Mitchell 2010]

Substrates and products:
- enzyme is capable of oxidizing N,N,N-trimethylamine, in presence of a sufficient amount of NADPH, yielding increased amounts of N,N,N-trimethylamine N-oxide; Methylophaga aminisulfidivorans, Nocardiopsis alba, Micrococcus terreus, Methylophaga aminisulfidivorans SK1 [Goris 2020]
- no activity with N-monomethylamine, glutathione, and cysteine; Methylocella silvestris [Chen 2011]
- 10-[(N,N-dimethylaminopentyl)]-2-(trifluoromethylphenothiazine) + NADPH + H+ + O2 -> ? (functional substrate); Homo sapiens [Treacy 1998]
- 3-dimethylaminopropan-1-ol + NADPH + H+ + O2 -> ?; Aminobacter aminovorans [Large 1972]
- 3-dimethylaminopropan-2-ol + NADPH + H+ + O2 -> ?; Aminobacter aminovorans [Large 1972]
- 5-{[3-(dimethylamino)propyl]amino}-8-hydroxy-6H-[1,2,3]triazolo[4,5,1-de]acridin-6-one + NADPH + H+ + O2 -> 5-{[3-(dimethylnitroryl)propyl]amino}-8-hydroxy-6H-[1,2,3]triazolo[4,5,1-de]acridin-6-one + NADP+ + H2O (i.e. 5-dimethylaminopropylamino-8-hydroxytriazoloacridinone); Rattus norvegicus, Homo sapiens [Fedejko-Kap 2011]
- 5-{[3-(dimethylamino)propyl]amino}-8-methoxy-6H-[1,2,3]triazolo[4,5,1-de]acridin-6-one + NADPH + H+ + O2 -> 5-{[3-(dimethylnitroryl)propyl]amino}-8-methoxy-6H-[1,2,3]triazolo[4,5,1-de]acridin-6-one + NADP+ + H2O; Rattus norvegicus, Homo sapiens [Fedejko-Kap 2011]
- benzydamine + NADPH + H+ + O2 -> benzydamine N-oxide + NADP+ + H2O; Homo sapiens, Canis lupus familiaris [Lickteig 2009, Catucci 2012]
- cysteamine + NADPH + H+ + O2 -> ?; Methylocella silvestris [Chen 2011]
- danusertib + NADPH + H+ + O2 -> danusertib N-oxide + NADP+ + H2O; Homo sapiens [Catucci 2012]
- diethylmethylamine + NADPH + H+ + O2 -> ?; Aminobacter aminovorans [Large 1972]
- dimethyl sulfide + NADPH + H+ + O2 -> dimethyl sulfoxide + NADP+ + H2O; Candidatus Pelagibacter sp. HTCC7211 [Wang 2021]
- dimethylaniline + NADPH + H+ + O2 -> ?; Methylocella silvestris [Chen 2011]
- dimethylsulfide + NADPH + H+ + O2 -> ?; Methylocella silvestris [Chen 2011]
- DMSO + NADPH + H+ + O2 -> ?; Methylocella silvestris [Chen 2011]
- ethionamide + NADPH + H+ + O2 -> ethionamide S-oxide + NADP+ + H2O; Homo sapiens, Mus musculus [Henderson 2008]
- ethyldimethylamine + NADPH + H+ + O2 -> ?; Aminobacter aminovorans [Large 1972]
- methimazole + NADPH + H+ + O2 -> ?; Homo sapiens, Methylocella silvestris [Adali 1999, Chen 2011]
- methimazole + NADPH + H+ + O2 -> ? + NADP+ + H2O; Candidatus Pelagibacter sp. HTCC7211 [Wang 2021]
- methimazole + NADPH + H+ + O2 -> methimazole N-oxide + NADP+ + H2O; Homo sapiens, Oryctolagus cuniculus [Catucci 2012, Burnettt 1994]
- methyl 4-tolyl sulfide + NADPH + H+ + O2 -> methyl 4-tolyl sulfoxide + NADP+ + H2O; Homo sapiens [Haining 1997]
- N,N,N-trimethylamine + NADH + H+ + O2 -> N,N,N-trimethylamine N-oxide + NAD+ + H2O; Aminobacter aminovorans, Candidatus Pelagibacter sp. HTCC7211 [Large 1972, Wang 2021]
- N,N,N-trimethylamine + NADPH + H+ + O2 -> N,N,N-trimethylamine N-oxide + NADP+ + H2O; Aminobacter aminovorans, Homo sapiens, Rattus norvegicus, Ruegeria pomeroyi, Roseovarius sp., Candidatus Pelagibacter ubique, Methylocella silvestris, Candidatus Pelagibacter ubique HTCC7211, Candidatus Pelagibacter ubique HTCC1002, Roseovarius sp. 217 [Large 1972, Lang 1998, Gut 1991, Treacy 1998, Chen 2011]
- N,N,N-trimethylamine + NADPH + H+ + O2 -> N,N,N-trimethylamine N-oxide + NADP+ + H2O (highest affinity substrate); Calanus finmarchicus [Strøm 1980]
- N,N,N-trimethylamine + NADPH + H+ + O2 -> N,N,N-trimethylamine N-oxide + NADP+ + H2O (substrate from salmon protein hydrolysate); Methylophaga aminisulfidivorans, Nocardiopsis alba, Micrococcus terreus, Methylophaga aminisulfidivorans SK1 [Goris 2020]
- N,N-dimethyl-2-chloroethylamine + NADPH + H+ + O2 -> ?; Aminobacter aminovorans [Large 1972]
- N,N-dimethylamine + NADPH + H+ + O2 -> N,N-dimethylamine N-oxide + NADP+ + H2O; Calanus finmarchicus, Methylocella silvestris, Candidatus Pelagibacter sp. HTCC7211 [Strøm 1980, Chen 2011, Wang 2021]
- N,N-dimethylaniline + NADPH + H+ + O2 -> N,N-dimethylaniline N-oxide + NADP+ + H2O; Calanus finmarchicus [Strøm 1980]
- N,N-dimethylbutylamine + NADPH + H+ + O2 -> N,N-dimethylbutylamine N-oxide + NADP+ + H2O; Calanus finmarchicus [Strøm 1980]
- N,N-dimethylethanolamine + NADPH + H+ + O2 -> ?; Aminobacter aminovorans [Large 1972]
- N,N-dimethylethylenediamine + NADPH + H+ + O2 -> ?; Aminobacter aminovorans [Large 1972]
- N,N-dimethylpropylenediamine + NADPH + H+ + O2 -> ?; Aminobacter aminovorans [Large 1972]
- sulindac sulfide + NADPH + H+ + O2 -> sulindac + NADP+ + H2O; Homo sapiens [Catucci 2012]
- sulindac sulfide + NADPH + H+ + O2 -> sulindac + NADP+ + H2O (the enzyme does not display saturability at concentrations through 1 mM of sulindac sulfide); Homo sapiens, Canis lupus familiaris [Lickteig 2009]
- tozasertib + NADPH + H+ + O2 -> tozasertib N-oxide + NADP+ + H2O; Homo sapiens [Catucci 2012]
- triethylamine + NADPH + H+ + O2 -> ?; Aminobacter aminovorans [Large 1972]
- tyramine + NADPH + H+ + O2 -> 4-[(2E)-2-(hydroxyimino)ethyl]phenol + NADP+ + H2O; Homo sapiens [Treacy 1998]

Cofactors:
- FAD; Homo sapiens, Canis lupus familiaris, Mus musculus, Aminobacter aminovorans, Calanus finmarchicus, Rattus norvegicus, Oryctolagus cuniculus, Ruegeria pomeroyi, Roseovarius sp., Candidatus Pelagibacter ubique, Methylocella silvestris [Adali 1999, Lickteig 2009, Henderson 2008, Large 1972, Lang 1998, Catucci 2012, Strøm 1980, Haining 1997, Gut 1991, Dolphin 1997, Treacy 1998, Burnettt 1994, Koukouritaki 2005, Chen 2011, Mitchell 2010, Fedejko-Kap 2011]
- FAD (FAD and NADPH molecules are essential for the catalysis); Candidatus Pelagibacter sp. HTCC7211 [Wang 2021]
- NADPH (FAD and NADPH molecules are essential for the catalysis); Candidatus Pelagibacter sp. HTCC7211 [Wang 2021]
- NADPH (dependent on); Homo sapiens, Canis lupus familiaris [Lickteig 2009, Dolphin 1997]
- NADPH (dependent on, in the absence of NADPH the enzyme is rapidly and irreversibly inactivated at 0-5°C. NADP+ also stabilizes the enzyme, but to a lesser extent than NADPH. No oxidation of N,N,N-trimethylamine is observed when NADH is used in the enzyme assay instead of NADPH); Calanus finmarchicus [Strøm 1980]
- NADPH (dependent on, preferred electron donor over NADH); Aminobacter aminovorans [Large 1972]
- NADPH (required); Homo sapiens [Treacy 1998]
- NADPH (required for activity); Homo sapiens, Mus musculus, Oryctolagus cuniculus, Ruegeria pomeroyi, Roseovarius sp., Candidatus Pelagibacter ubique, Methylocella silvestris, Rattus norvegicus [Adali 1999, Henderson 2008, Lang 1998, Catucci 2012, Haining 1997, Burnettt 1994, Koukouritaki 2005, Chen 2011, Mitchell 2010, Fedejko-Kap 2011]
- NADPH (required for activity, in the absence of NADP or NADPH, the FAD-containing monooxygenase is irreversibly inactivated at 37°C during 30 min); Rattus norvegicus [Gut 1991]

Metals and ions:
- no metal ion activators are found; Calanus finmarchicus [Strøm 1980]
- the enzyme shows no metal ion requirement; Aminobacter aminovorans [Large 1972]

Activators (+):
- n-octylamine has no effect on isoform FMO3; Oryctolagus cuniculus [Burnettt 1994]
- chlorpromazine (the activity of the native enzyme is increased at 0.001-0.2 mM of chlorpromazine. Greatest activation is 85% when methimazole and chlorpromazine concentrations are 2 mM and 0.1 mM, respectively); Homo sapiens [Adali 1999]
- imipramine (the activity of the native enzyme is increased at 0.05-0.75 mM of imipramine); Homo sapiens [Adali 1999]
- O2 (when the oxygen in the enzyme assay mixture is replaced with 100% nitrogen, there is no formation of N,N,N-trimethylamine N-oxide, showing that the enzyme is oxygen-dependent); Calanus finmarchicus [Strøm 1980]

Inhibitors (-):
- 10 mM EDTA, 1 mM potassium cyanide and 1 mM sodium azide do not inhibit the enzyme. Bubbling the enzyme solution with CO for 2 min at 0°C or including CO (CO:O2 ratio 1:1) during the tests has no effect on enzyme activity; Calanus finmarchicus [Strøm 1980]
- enzyme reactions are not inhibited by gas phase containing up to 80% carbon monoxide/20% oxygen mixture; Rattus norvegicus [Gut 1991]
- the enzyme is not inhibited by CO, cyanide or SKF 525-A (2-diethylaminoethyl 2,2-diphenylvalerate hydrochloride), nor by chelating agents; Aminobacter aminovorans [Large 1972]
- 3-dimethylaminopropan-1-ol (inhibitory at concentrations above about 1 mM); Aminobacter aminovorans [Large 1972]
- 3-dimethylaminopropan-2-ol (inhibitory at concentrations above about 1 mM); Aminobacter aminovorans [Large 1972]
- Ca2+; Aminobacter aminovorans [Large 1972]
- chlorpromazine; Oryctolagus cuniculus [Burnettt 1994]
- Co2+; Aminobacter aminovorans [Large 1972]
- Cu2+ (0.2 mM Cu2+ inhibits the enzyme strongly without any preincubation); Calanus finmarchicus [Strøm 1980]
- diethylmethylamine (inhibitory at concentrations above about 1 mM); Aminobacter aminovorans [Large 1972]
- ethyldimethylamine (inhibitory at concentrations above about 1 mM); Aminobacter aminovorans [Large 1972]
- N,N-dimethyl-2-chloroethylamine (inhibitory at concentrations above about 1 mM); Aminobacter aminovorans [Large 1972]
- N,N-dimethylethanolamine (inhibitory at concentrations above about 1 mM); Aminobacter aminovorans [Large 1972]
- N,N-dimethylethylenediamine (inhibitory at concentrations above about 1 mM); Aminobacter aminovorans [Large 1972]
- N,N-dimethylpropylenediamine (inhibitory at concentrations above about 1 mM); Aminobacter aminovorans [Large 1972]
- N-ethylmaleimide (preincubation of the enzyme for 15 min at 14°C, pH 7.7, in the presence of 1.0 mM N-ethylmaleimide inhibits the enzymatic activity approximately by 25%); Calanus finmarchicus [Strøm 1980]
- p-chloromercuribenzoate (preincubation of the enzyme for 15 min at 14°C, pH 7.7, in the presence of 0.2 mM p-chloromercuribenzoate inhibits the enzymic activity approximately by 90%); Calanus finmarchicus [Strøm 1980]
- prochlorperazine; Oryctolagus cuniculus [Burnettt 1994]
- Thiourea; Homo sapiens [Henderson 2008]
- Thiourea (thiourea reduces ethionamide oxygenation to ethionamide S-oxide by an average of 73.5% in liver and 76.9% in lung); Mus musculus [Henderson 2008]
- triethylamine (inhibitory at concentrations above about 1 mM); Aminobacter aminovorans [Large 1972]
- Zn2+; Aminobacter aminovorans [Large 1972]

KM:
- 0.0003 mM for N,N,N-trimethylamine (in potassium diphosphate buffer (pH 7.7), at 14°C); Calanus finmarchicus [Strøm 1980]
- 0.0008 mM for NADPH (in potassium diphosphate buffer (pH 7.7), at 14°C); Calanus finmarchicus [Strøm 1980]
- 0.0094 mM for N,N,N-trimethylamine (recombinant enzyme, in 80 mM PIPES buffer (pH 7.6), at 22°C); Methylocella silvestris [Chen 2011]
- 0.0097 mM for NADPH (mutant D314E, pH 7, 25°C); Candidatus Pelagibacter sp. HTCC7211 [Wang 2021]
- 0.0103 mM for Dimethylsulfide (recombinant enzyme, in 80 mM PIPES buffer (pH 7.6), at 22°C); Methylocella silvestris [Chen 2011]
- 0.0128 mM for NADPH (wild-type, pH 7, 25°C); Candidatus Pelagibacter sp. HTCC7211 [Wang 2021]
- 0.013-0.0548 mM for N,N,N-trimethylamine (the Km for isoform FMO3 determined in human liver microsomes ranges from 0.013.to 0.0548 mM, at pH 7.4 and 22°C); Homo sapiens [Lang 1998]
- 0.016 mM for NADPH (pH and temperature not specified in the publication); Aminobacter aminovorans [Large 1972]
- 0.0186 mM for Benzydamine (in in 0.1 M tricine buffer, pH 7.4, at 37°C); Canis lupus familiaris [Lickteig 2009]
- 0.0208 mM for N,N,N-trimethylamine (recombinant enzyme, in 80 mM PIPES buffer (pH 7.6), at 22°C); Ruegeria pomeroyi [Chen 2011]
- 0.0216 mM for N,N,N-trimethylamine (recombinant enzyme, in 80 mM PIPES buffer (pH 7.6), at 22°C); Roseovarius sp. [Chen 2011]
- 0.022 mM for sulindac sulfide (truncated recombinant enzyme, in 50 mM potassium phosphate buffer (pH 7.4), at 37°C); Homo sapiens [Catucci 2012]
- 0.025 mM for sulindac sulfide (wild type enzyme, in 50 mM potassium phosphate buffer (pH 7.4), at 37°C); Homo sapiens [Catucci 2012]
- 0.0275 mM for N,N,N-trimethylamine (recombinant enzyme, in 80 mM PIPES buffer (pH 7.6), at 22°C); Candidatus Pelagibacter ubique [Chen 2011]
- 0.028 mM for N,N,N-trimethylamine (recombinant isoform FMO3, at pH 7.4 and 22°C); Homo sapiens [Lang 1998]
- 0.0282 mM for Methimazole (recombinant enzyme, in 80 mM PIPES buffer (pH 7.6), at 22°C); Methylocella silvestris [Chen 2011]
- 0.0285 mM for Methimazole (mutant enzyme, at pH and 37°C); Homo sapiens [Adali 1999]
- 0.0285 mM for N,N,N-trimethylamine (recombinant enzyme, in 80 mM PIPES buffer (pH 7.6), at 22°C); Candidatus Pelagibacter ubique [Chen 2011]
- 0.03 mM for Methimazole (isoform FMO3, at pH 8.4, temperature not specified in the publication); Oryctolagus cuniculus [Burnettt 1994]
- 0.03 mM for Methimazole (native enzyme, at pH and 37°C); Homo sapiens [Adali 1999]
- 0.032 mM for NADPH (mutant D314A, pH 7, 25°C); Candidatus Pelagibacter sp. HTCC7211 [Wang 2021]
- 0.033 mM for Methimazole (wild type enzyme, in 50 mM potassium phosphate buffer (pH 7.4), at 37°C); Homo sapiens [Catucci 2012]
- 0.0341 mM for NADPH (mutant N72A, pH 7, 25°C); Candidatus Pelagibacter sp. HTCC7211 [Wang 2021]
- 0.035 mM for Methimazole (truncated recombinant enzyme, in 50 mM potassium phosphate buffer (pH 7.4), at 37°C); Homo sapiens [Catucci 2012]
- 0.0357 mM for dimethylaniline (recombinant enzyme, in 80 mM PIPES buffer (pH 7.6), at 22°C); Methylocella silvestris [Chen 2011]
- 0.0412 mM for NADPH (mutant H227A, pH 7, 25°C); Candidatus Pelagibacter sp. HTCC7211 [Wang 2021]
- 0.0426 mM for Benzydamine (in in 0.1 M tricine buffer, pH 7.4, at 37°C); Homo sapiens [Lickteig 2009]
- 0.0449 mM for NADPH (mutant R409A, pH 7, 25°C); Candidatus Pelagibacter sp. HTCC7211 [Wang 2021]
- 0.045 mM for Benzydamine (truncated recombinant enzyme, in 50 mM potassium phosphate buffer (pH 7.4), at 37°C); Homo sapiens [Catucci 2012]
- 0.056 mM for Benzydamine (wild type enzyme, in 50 mM potassium phosphate buffer (pH 7.4), at 37°C); Homo sapiens [Catucci 2012]
- 0.0611 mM for NADPH (mutant N288A, pH 7, 25°C); Candidatus Pelagibacter sp. HTCC7211 [Wang 2021]
- 0.0693 mM for sulindac sulfide (in in 0.1 M tricine buffer, pH 9.0, at 37°C); Homo sapiens [Lickteig 2009]
- 0.0897 mM for N,N-dimethylamine (recombinant enzyme, in 80 mM PIPES buffer (pH 7.6), at 22°C); Methylocella silvestris [Chen 2011]
- 0.1018 mM for NADPH (mutant R226A, pH 7, 25°C); Candidatus Pelagibacter sp. HTCC7211 [Wang 2021]
- 0.1116 mM for 5-{[3-(dimethylamino)propyl]amino}-8-hydroxy-6H-[1,2,3]triazolo[4,5,1-de]acridin-6-one (isozyme FMO3, in 0.1 M potassium phosphate buffer (pH 8.4) at 37°C); Homo sapiens [Fedejko-Kap 2011]
- 0.114 mM for Ethionamide (isozyme FMO3, at pH 9.5 and 37°C); Mus musculus [Henderson 2008]
- 0.116 mM for Methimazole (wild-type, pH 7, 25°C); Candidatus Pelagibacter sp. HTCC7211 [Wang 2021]
- 0.1348 mM for NADPH (mutant S203A, pH 7, 25°C); Candidatus Pelagibacter sp. HTCC7211 [Wang 2021]
- 0.139 mM for N,N,N-trimethylamine (wild-type, pH 7, 25°C); Candidatus Pelagibacter sp. HTCC7211 [Wang 2021]
- 0.1624 mM for 5-{[3-(dimethylamino)propyl]amino}-8-methoxy-6H-[1,2,3]triazolo[4,5,1-de]acridin-6-one (isozyme FMO3, in 0.1 M potassium phosphate buffer (pH 8.4) at 37°C); Homo sapiens [Fedejko-Kap 2011]
- 0.181 mM for N,N-dimethylamine (wild-type, pH 7, 25°C); Candidatus Pelagibacter sp. HTCC7211 [Wang 2021]
- 0.25 mM for Dimethyl sulfide (wild-type, pH 7, 25°C); Candidatus Pelagibacter sp. HTCC7211 [Wang 2021]
- 0.336 mM for Ethionamide (isozyme FMO3, at pH 9.5 and 37°C); Homo sapiens [Henderson 2008]
- 2 mM for NADH (pH and temperature not specified in the publication); Aminobacter aminovorans [Large 1972]
- 3.139 mM for cysteamine (recombinant enzyme, in 80 mM PIPES buffer (pH 7.6), at 22°C); Methylocella silvestris [Chen 2011]
- 3.575 mM for DMSO (recombinant enzyme, in 80 mM PIPES buffer (pH 7.6), at 22°C); Methylocella silvestris [Chen 2011]

kcat:
- 0.015 s-1 for NADPH (mutant R226A, pH 7, 25°C); Candidatus Pelagibacter sp. HTCC7211 [Wang 2021]
- 0.0167 s-1 for NADPH (mutant S203A, pH 7, 25°C); Candidatus Pelagibacter sp. HTCC7211 [Wang 2021]
- 0.0217 s-1 for NADPH (mutant N288A, pH 7, 25°C); Candidatus Pelagibacter sp. HTCC7211 [Wang 2021]
- 0.0317 s-1 for NADPH (mutant N72A, pH 7, 25°C); Candidatus Pelagibacter sp. HTCC7211 [Wang 2021]
- 0.035 s-1 for NADPH (mutant D314A, pH 7, 25°C); Candidatus Pelagibacter sp. HTCC7211 [Wang 2021]
- 0.0417 s-1 for NADPH (mutant H227A, pH 7, 25°C); Candidatus Pelagibacter sp. HTCC7211 [Wang 2021]
- 0.045 s-1 for NADPH (mutant R409A, pH 7, 25°C); Candidatus Pelagibacter sp. HTCC7211 [Wang 2021]
- 0.075 s-1 for Dimethyl sulfide (wild-type, pH 7, 25°C); Candidatus Pelagibacter sp. HTCC7211 [Wang 2021]
- 0.075 s-1 for NADPH (wild-type, pH 7, 25°C); Candidatus Pelagibacter sp. HTCC7211 [Wang 2021]
- 0.0867 s-1 for NADPH (mutant D314E, pH 7, 25°C); Candidatus Pelagibacter sp. HTCC7211 [Wang 2021]
- 0.087 s-1 for Methimazole (wild-type, pH 7, 25°C); Candidatus Pelagibacter sp. HTCC7211 [Wang 2021]
- 0.298 s-1 for N,N-dimethylamine (wild-type, pH 7, 25°C); Candidatus Pelagibacter sp. HTCC7211 [Wang 2021]
- 0.373 s-1 for N,N,N-trimethylamine (wild-type, pH 7, 25°C); Candidatus Pelagibacter sp. HTCC7211 [Wang 2021]
- 0.973 s-1 for Ethionamide (isozyme FMO3, at pH 9.5 and 37°C); Homo sapiens [Henderson 2008]
- 1.01 s-1 for Ethionamide (isozyme FMO3, at pH 9.5 and 37°C); Mus musculus [Henderson 2008]

kcat/KM:
- 0.3 mM-1 s-1 for Dimethyl sulfide (wild-type, pH 7, 25°C); Candidatus Pelagibacter sp. HTCC7211 [Wang 2021]
- 1.64 mM-1 s-1 for N,N-dimethylamine (wild-type, pH 7, 25°C); Candidatus Pelagibacter sp. HTCC7211 [Wang 2021]
- 2.68 mM-1 s-1 for N,N,N-trimethylamine (wild-type, pH 7, 25°C); Candidatus Pelagibacter sp. HTCC7211 [Wang 2021]

Specific activity:
- 0.00047 µmol/min/mg (supernatant of homogenate, in potassium diphosphate buffer (pH 7.7), at 14°C); Calanus finmarchicus [Strøm 1980]
- 0.025 µmol/min/mg (isoform FMO3, using 1 mM methimazole as substrate, at pH 8.4, temperature not specified in the publication); Oryctolagus cuniculus [Burnettt 1994]
- 0.049 µmol/min/mg (crude enzyme from membranes, using methyl 4-tolyl sulfide as substrate, in 25 mM potassium diphosphate (pH 8.5), at 37°C); Homo sapiens [Haining 1997]
- 0.085 µmol/min/mg (after 180fold purification, in potassium diphosphate buffer (pH 7.7), at 14°C); Calanus finmarchicus [Strøm 1980]
- 0.201 µmol/min/mg (after purification, using methyl 4-tolyl sulfide as substrate, in 25 mM potassium diphosphate (pH 8.5), at 37°C); Homo sapiens [Haining 1997]

Function:
- malfunction (FMO3 deficiency results in trimethylaminuria or the fish-like odour syndrome); Homo sapiens [Mitchell 2010]
- malfunction (mutations of the flavin-containing monooxygenase gene FMO3 cause trimethylaminuria); Homo sapiens [Treacy 1998]
- malfunction (trimethylaminuria (fish-odor syndrome) is associated with defective hepatic N-oxidation of dietary-derived trimethylamine catalyzed by flavin-containing monooxygenase); Homo sapiens [Dolphin 1997]
- metabolism (isoform FMO3 in human liver may contribute to the toxicity and/or affect efficacy of ethionamide administration); Homo sapiens [Henderson 2008]
- metabolism (the catalytic mechanism comprises a reductive half-reaction and an oxidative half-reaction. In the reductive half-reaction, FAD is reduced by NADPH. In the oxidative half-reaction, the reduced FAD reacts with O2 to form the C4a-(hydro)peroxyflavin); Candidatus Pelagibacter sp. HTCC7211 [Wang 2021]
- metabolism (the flavin monooxygenase FMO3 contributes to metabolism of anti-tumour triazoloacridinone, C-1305 (5-dimethylaminopropylamino-8-hydroxytriazoloacridinone), in liver microsomes); Rattus norvegicus [Fedejko-Kap 2011]
- metabolism (the flavin monooxygenase FMO3 contributes to metabolism of anti-tumour triazoloacridinone, C-1305 (5-dimethylaminopropylamino-8-hydroxytriazoloacridinone), in liver microsomes and Hep-G2 cells); Homo sapiens [Fedejko-Kap 2011]
- physiological function (isozyme FMO3 regulates the conversion of N,N,N-trimethylamine into its N-oxide and hence controls the release of volatile N,N,N-trimethylamine from the individual); Homo sapiens [Mitchell 2010]

Expression:
- no changes in relative FMO3 mRNA levels are observed with 50 nM trichostatin A; Homo sapiens [Klick 2008]
- the enzyme is absent during growth on methanol; Methylocella silvestris [Chen 2011]
- up-regulated (5-aza-2'-deoxycytidine at 0.001 mM and 0.0025 mM results in 6.6fold and 9.2fold increases in FMO3 mRNA levels, respectively. HNF4alpha transient expression results in a 3.1fold increase in FMO3 mRNA levels. Co-transfection of HepG2 cells with the CCAAT/enhancer-binding protein beta expression vector and the pRNH694 reporter construct results in a dose-dependent increase in FMO3 promoter activity with a maximal 2fold increase using 0.001 mg of expression); Homo sapiens [Klick 2008]
- up-regulated (the enzyme is highly expressed in N,N,N-trimethylamine-grown Methylocella silvestris); Methylocella silvestris [Chen 2011]

Localisation:
- cytosol; Calanus finmarchicus [Strøm 1980]
- membrane; Homo sapiens [Catucci 2012]
- microsome; Canis lupus familiaris, Homo sapiens, Mus musculus, Rattus norvegicus [Lickteig 2009, Henderson 2008, Lang 1998, Haining 1997, Gut 1991, Dolphin 1997, Mitchell 2010, Fedejko-Kap 2011]

Source tissue:
- FMO3 is not expressed in HepG2 cells; Homo sapiens [Klick 2008]
- no activity in fetal human liver, intestine, and kidney; Homo sapiens [Lang 1998]
- Hep-G2 cell; Homo sapiens [Fedejko-Kap 2011]
- kidney (isoform FMO4 is most prominent in the kidney); Oryctolagus cuniculus [Burnettt 1994]
- liver; Homo sapiens, Canis lupus familiaris, Mus musculus, Rattus norvegicus [Adali 1999, Klick 2008, Lickteig 2009, Henderson 2008, Gut 1991, Koukouritaki 2005, Mitchell 2010, Fedejko-Kap 2011]
- liver (FMO3 is quantitatively a major human liver monooxygenase); Homo sapiens [Haining 1997]
- liver (FMO3 is the major form of flavin-containing monooxygenase expressed in adult human liver); Homo sapiens [Dolphin 1997]
- liver (FMO3 is the major hepatic isozyme in adults); Homo sapiens [Henderson 2008]
- liver (adult liver); Homo sapiens [Lang 1998]
- liver (isoform FMO3 is most prominent in the liver); Oryctolagus cuniculus [Burnettt 1994]
- lung; Canis lupus familiaris, Mus musculus [Lickteig 2009, Henderson 2008]

Post-translational modification:
- glycoprotein (N-linked glycosylation at Asn61 and O-linked glycosylation at Thr29, Thr249, and Thr381. Posttranslational modification of human FMO3 by insect cells is limited to cleavage at the N-terminal methionine); Homo sapiens [Haining 1997]

Variants:
- D314A (mutation decreases the activity significantly); Candidatus Pelagibacter sp. HTCC7211 [Wang 2021]
- D314E (enzymatic activity and the apparent KM toward NADPH are only slightly affected); Candidatus Pelagibacter sp. HTCC7211 [Wang 2021]
- E158K (the mutant shows reduced FMO3 activity); Homo sapiens [Koukouritaki 2005]
- E158K (the mutation is associated with trimethylaminuria); Homo sapiens [Treacy 1998]
- E24D (the mutation impacts the structure of the Rossmann fold involved in FAD binding and does not alter FMO3 catalytic activity); Homo sapiens [Koukouritaki 2005]
- E305X (the mutation is associated with trimethylaminuria); Homo sapiens [Treacy 1998]
- E308G (the mutant shows reduced FMO3 activity); Homo sapiens [Koukouritaki 2005]
- E308G (the mutation is associated with trimethylaminuria); Homo sapiens [Treacy 1998]
- H227A (increase in apparent Km value); Candidatus Pelagibacter sp. HTCC7211 [Wang 2021]
- K416N (the mutation has minimal impact on either hydrophilicity or protein structure); Homo sapiens [Koukouritaki 2005]
- M66I (the mutation is associated with trimethylaminuria); Homo sapiens [Treacy 1998]
- N245N (the mutation is associated with trimethylaminuria); Homo sapiens [Treacy 1998]
- N288A (increase in apparent Km value); Candidatus Pelagibacter sp. HTCC7211 [Wang 2021]
- N61K (the mutation disrupts the secondary structure of a conserved membrane interaction domain and does not alter FMO3 catalytic activity); Homo sapiens [Koukouritaki 2005]
- N72A (increase in apparent Km value); Candidatus Pelagibacter sp. HTCC7211 [Wang 2021]
- P153L (the mutation is associated with trimethylaminuria); Homo sapiens [Treacy 1998]
- P153L/E305X (the mutation is associated with trimethylaminuria); Homo sapiens [Treacy 1998]
- R226A (increase in apparent Km value); Candidatus Pelagibacter sp. HTCC7211 [Wang 2021]
- R409A (increase in apparent Km value); Candidatus Pelagibacter sp. HTCC7211 [Wang 2021]
- S203A (increase in apparent Km value); Candidatus Pelagibacter sp. HTCC7211 [Wang 2021]
- S310S (the mutation is associated with trimethylaminuria); Homo sapiens [Treacy 1998]
- T428R (methimazole activity of the mutant enzyme is stimulated (maximally 25% when the methimazole concentration is 2 mM) to the same extend of native enzyme up to an imipramine concentration of 3 mM. The activity of the mutant is inhibited at concentrations above 0.3 mM imipramine, 0.75 mM imipramine causes 93% inhibition of methimazole activity of the mutant enzyme. Chlorpromazine activates the mutant enzyme only at high substrate concentrations (0.1-2 mM)); Homo sapiens [Adali 1999]
- V257M (the mutant shows reduced FMO3 activity); Homo sapiens [Koukouritaki 2005]
- V257M (the mutation is associated with trimethylaminuria); Homo sapiens [Treacy 1998]

Enzyme: EC 1.14.13.148: trimethylamine monooxygenase.
Synonyms: EC 1.14.13.8, FAD-containing monooxygenase, flavin containing monooxygenase 3, flavin monooxygenase 3, flavin-containing monooxygenase, flavin-containing monooxygenase 3, FMO, FMO3, FMO4, TMA monooxygenase, TMA N-oxygenase, TMM
KEGG pathways: Methane metabolism; Microbial metabolism in diverse environments
MetaCyc pathways: ethionamide activation; trimethylamine N-oxide biosynthesis; trimethylamine degradation
Protein:
- Homo sapiens, Aminobacter aminovorans, Calanus finmarchicus, Rattus norvegicus, Candidatus Pelagibacter ubique, Candidatus Pelagibacter ubique HTCC1002, Candidatus Pelagibacter ubique HTCC7211, Methylocella silvestris, no activity in Dinoroseobacter shibae, no activity in Oceanicola batsensis, no activity in Roseobacter sp., no activity in Roseobacter sp. SK209-2-6, no activity in Sagittula stellata, Roseovarius sp., Roseovarius sp. 217, Ruegeria pomeroyi, Methylophaga aminisulfidivorans, Methylophaga aminisulfidivorans SK1, Nocardiopsis alba [Adali 1999, Klick 2008, Lickteig 2009, Large 1972, Lang 1998, Catucci 2012, Strøm 1980, Haining 1997, Gut 1991, Treacy 1998, Chen 2011, Mitchell 2010, Fedejko-Kap 2011, Goris 2020]
- beagle; Canis lupus familiaris [Lickteig 2009]
- A0A1I7MIR7; Micrococcus terreus [Goris 2020]
- B6BT33 (dimethyl sulfoxide/trimethylamine N-oxide reductase); Candidatus Pelagibacter sp. HTCC7211 [Wang 2021]
- FMO3 (P31513); Homo sapiens [Henderson 2008, Dolphin 1997, Koukouritaki 2005]
- FMO3 (P31513) (isozyme FMO3); Homo sapiens [Fedejko-Kap 2011]
- FMO3 (P32417), FMO4 (P36367) (FMO3 (P32417): isoform FMO3; FMO4 (P36367): isoform FMO4); Oryctolagus cuniculus [Burnettt 1994]
- Fmo3 (P97501); Mus musculus [Henderson 2008]

References:
[Adali 1999] Adali, O.; Carver, G.C.; Philpot, R.M. The effect of arginine-428 mutation on modulation of activity of human liver flavin monooxygenase 3 (FMO3) by imipramine and chlorpromazine (1999), Exp. Toxicol. Pathol., 51, 271-276.
[Klick 2008] Klick, D.E.; Shadley, J.D.; Hines, R.N. Differential regulation of human hepatic flavin containing monooxygenase 3 (FMO3) by CCAAT/enhancer-binding protein beta (C/EBPbeta) liver inhibitory and liver activating proteins (2008), Biochem. Pharmacol., 76, 268-278.
[Lickteig 2009] Lickteig, A.J.; Riley, R.; Melton, R.J.; Reitz, B.A.; Fischer, H.D.; Stevens, J.C. Expression and characterization of functional dog flavin-containing monooxygenase 3 (2009), Drug Metab. Dispos., 37, 1987-1990.
[Henderson 2008] Henderson, M.C.; Siddens, L.K.; Morre, J.T.; Krueger, S.K.; Williams, D.E. Metabolism of the anti-tuberculosis drug ethionamide by mouse and human FMO1, FMO2 and FMO3 and mouse and human lung microsomes (2008), Toxicol. Appl. Pharmacol., 233, 420-427.
[Large 1972] Large, P.; Boulton, C.; Crabbe, M. The reduced nicotinamide-adenine dinucleotide phosphate- and oxygen-dependent N-oxygenation of trimethylamine by Pseudomonas aminovorans (1972), Biochem. J., 128, 137P-138P.
[Lang 1998] Lang, D.H.; Yeung, C.K.; Peter, R.M.; Ibarra, C.; Gasser, R.; Itagaki, K.; Philpot, R.M.; Rettie, A.E. Isoform specificity of trimethylamine N-oxygenation by human flavin-containing monooxygenase (FMO) and P450 enzymes: selective catalysis by FMO3 (1998), Biochem. Pharmacol., 56, 1005-1012.
[Catucci 2012] Catucci, G.; Gilardi, G.; Jeuken, L.; Sadeghi, S. In vitro drug metabolism by C-terminally truncated human flavin-containing monooxygenase 3 (2012), Biochem. Pharmacol., 83, 551-558.
[Strøm 1980] Strøm, A. Biosynthesis of trimethylamine oxide in Calanus finmarchicus. Properties of a soluble trimethylamine monooxygenase (1980), Comp. Biochem. Physiol. B, 65, 243-249.
[Haining 1997] Haining, R.; Hunter, A.; Sadeque, A.; Philpot, R.; Rettie, A. Baculovirus-mediated expression and purification of human FMO3: Catalytic, immunochemical, and structural characterization (1997), Drug Metab. Dispos., 25, 790-797.
[Gut 1991] Gut, I.; Conney, A.H. The FAD-containing monooxygenase-catalyzed N-oxidation and demethylation of trimethylamine in rat liver microsomes (1991), Drug Metabol. Drug Interact., 9, 201-208.
[Dolphin 1997] Dolphin, C.; Riley, J.; Smith L, R.; Shephard, E.; Phillips, I. Structural organization of the human flavin-containing monooxygenase 3 gene (FMO3), the favored candidate for fish-odor syndrome, determined directly from genomic DNA (1997), Genomics, 46, 260-267.
[Treacy 1998] Treacy, E.; Akerman, B.; Chow, L.; Youil, R.; Bibeau, C.; Lin, J.; Bruce, A.; Knight, M.; Danks, D.; Cashman, J.; Forrest, S. Mutations of the flavin-containing monooxygenase gene (FMO3) cause trimethylaminuria, a defect in detoxication (1998), Hum. Mol. Genet., 7, 839-845.
[Burnettt 1994] Burnettt, V.; Lawton, M.; Philpot, R. Cloning and sequencing of flavin-containing monooxygenases FMO3 and FMO4 from rabbit and characterization of FMO3 (1994), J. Biol. Chem., 269, 14314-14322.
[Koukouritaki 2005] Koukouritaki, S.; Poch, M.; Cabacungan, E.; McCarver, D.; Hines, R. Discovery of novel flavin-containing monooxygenase 3 (FMO3) single nucleotide polymorphisms and functional analysis of upstream haplotype variants (2005), Mol. Pharmacol., 68, 383-392.
[Chen 2011] Chen, Y.; Patel, N.A.; Crombie, A.; Scrivens, J.H.; Murrell, J.C. Bacterial flavin-containing monooxygenase is trimethylamine monooxygenase (2011), Proc. Natl. Acad. Sci. USA, 108, 17791-17796.
[Mitchell 2010] Mitchell, S.; Smith, R. A physiological role for flavin-containing monooxygenase (FMO3) in humans (2010), Xenobiotica, 40, 301-305.
[Fedejko-Kap 2011] Fedejko-Kap, B.; Niemira, M.; Radominska-Pandya, A.; Mazerska, Z. Flavin monooxygenases, FMO1 and FMO3, not cytochrome P450 isoenzymes, contribute to metabolism of anti-tumour triazoloacridinone, C-1305, in liver microsomes and HepG2 cells (2011), Xenobiotica, 41, 1044-1055.
[Goris 2020] Goris, M.; Puntervoll, P.; Rojo, D.; Claussen, J.; Larsen, Ã.; Garcia-Moyano, A.; Almendral, D.; Barbas, C.; Ferrer, M.; Bjerga, G. Use of flavin-containing monooxygenases for conversion of trimethylamine in salmon protein hydrolysates (2020), Appl. Environ. Microbiol., 86, e02105-20 .
[Wang 2021] Wang, X.; Zhang, N.; Teng, Z.; Wang, P.; Zhang, W.; Chen, X.; Zhang, Y.; Chen, Y.; Fu, H.; Li, C. Structural and mechanistic insights into dimethylsulfoxide formation through dimethylsulfide oxidation (2021), Front. Microbiol., 12, 735793 .